Relations of Homo sapiens RNY1 in Comparative Toxicogenomics Database, through Pathway Commons

RNY1 is affected by (-)-anisomycin [PMID 10455152]; actinomycin D [PMID 10455152]; chloropicrin [PMID 26352163]; doxorubicin [PMID 29803840]; ethanol [PMID 29432896]; isobutanol [PMID 29432896]; sodium arsenite [PMID 34032870]; zinc sulfate [PMID 10455152].